A mathematical model (Homo sapiens)

Compartments: Whole_organism_blood (size 1) BTO:0000089, NCIT:C13413

Species
- CAR_T-cells: symbol CAR_T_cells; initial 1e+07; CL:0000084; NCIT:C137999
- Leukaemic_B_cells: initial 5e+10; NCIT:C41073; NCIT:C18128
- B_cells_healthy: initial 2.5e+10; CL:0000785; NCIT:C115935
- B_cell_progenitors: initial 1e+07; CL:0011026; CL:0000826; NCIT:C129255

Reactions
1. CARTcell_proliferation: (nothing) => CAR_T-cells
   modifiers: Leukaemic_B_cells (raises the rate), B_cells_healthy (raises the rate)
   rate = Whole_organism_blood * Rate_Law_for_CARTcell_proliferation(rho_C, Leukaemic_B_cells, B_cells_healthy, CAR_T_cells, beta, I_0, C_50)
   GO:0042098
2. CARTcell_death: CAR_T-cells => (nothing)
   rate = Whole_organism_blood * Rate_Law_for_CARTcell_death(tao_C, CAR_T_cells)
   GO:0008219
3. Leukaemia_proliferation: (nothing) => Leukaemic_B_cells
   rate = Whole_organism_blood * Rate_Law_for_Leukaemia_proliferation(rho_L, Leukaemic_B_cells)
   NCIT:C28378
4. Leukaemia_death: Leukaemic_B_cells => (nothing)
   modifier: CAR_T-cells (raises the rate)
   rate = Whole_organism_blood * Rate_Law_for_Leukaemia_death(alpha, Leukaemic_B_cells, CAR_T_cells)
   GO:0008219
5. Bcell_death: B_cells_healthy => (nothing)
   modifier: CAR_T-cells (raises the rate)
   rate = Whole_organism_blood * Rate_Law_for_Bcell_death(alpha, B_cells_healthy, CAR_T_cells, tao_B)
   GO:0008219
6. Bcell_proliferation: B_cell_progenitors => B_cells_healthy
   modifier: CAR_T-cells (lowers the rate)
   rate = Whole_organism_blood * Rate_Law_for_Bcell_proliferation(I_0, tao_I, CAR_T_cells, C_50)
   GO:0042100
7. proBcell_proliferation: (nothing) => B_cell_progenitors
   rate = Whole_organism_blood * Constant_flux__irreversible(I_0)
   GO:0042100

Rules and equations
- rho_C = 0.25 * alpha
- k = rho_C / alpha

Functions
- Constant_flux__irreversible(v) = v
- Rate_Law_for_CARTcell_proliferation(rho_c, L, B, C, beta, I_0, C_50) = rho_c * (L + B) * C + rho_c * beta * I_0 / (1 + C / C_50)
- Rate_Law_for_Leukaemia_proliferation(rho_L, L) = rho_L * L
- Rate_Law_for_Leukaemia_death(alpha, L, C) = alpha * L * C
- Rate_Law_for_Bcell_death(alpha, B, C, tao_B) = alpha * B * C + 1 / tao_B * B
- Rate_Law_for_CARTcell_death(tao_c, C) = 1 / tao_c * C
- Rate_Law_for_Bcell_proliferation(I_0, tao_I, C, C_50) = I_0 / tao_I / (1 + C / C_50)

Parameters
tao_B = 60 d; rho_L = 0.0333333 1/d; tao_C = 14 d; alpha = 4.5e-11 1/(d*#); tao_I = 6 d; beta = 0.1; C_50 = 1e+09 #; I_0 = 1e+07 #/d

Initial assignments
- B_cell_progenitors = I_0

This is Leon-Triana2020 - CAR T-cell therapy in B-cell acute lymphoblastic leukaemia with contribution from immature B cells (BioModels BIOMD0000001012).

Organism: Homo sapiens
Publication: doi:10.1016/j.cnsns.2020.105570
Annotated as: NCIT:C15262, DOID:1037, NCIT:C126102, GO:0002376

This model is based on the publication: "CAR T cell therapy in B-cell acute lymphoblastic leukaemia: Insights from mathematical models". Odelaisy León-Triana, Soukaina Sabir, Gabriel F. Calvo, Juan Belmonte-Beitia, Salvador Chulián, Álvaro Martínez-Rubio, María Rosa, Antonio Pérez-Martínez, Manuel Ramirez-Orellana, Víctor M. Pérez-García doi: 10.1016/j.cnsns.2020.105570
Comment: This model is based on equations (3a)-(3c) from the paper.
Abstract: Immunotherapies use components of the patient immune system to selectively target can- cer cells. The use of chimeric antigenic receptor (CAR) T cells to treat B-cell malignancies –leukaemias and lymphomas–is one of the most successful examples, with many patients experiencing long-lasting full responses to this therapy. This treatment works by extract- ing the patient’s T cells and transducing them with the CAR, enabling them to recognize and target cells carrying the antigen CD19 + , which is expressed in these haematological cancers. Here we put forward a mathematical model describing the time response of leukaemias to the injection of CAR T cells. The model accounts for mature and progenitor B-cells, leukaemic cells, CAR T cells and side effects by including the main biological processes involved. The model explains the early post-injection dynamics of the different compart- ments and the fact that the number of CAR T cells injected does not critically affect the treatment outcome. An explicit formula is found that gives the maximum CAR T cell ex- pansion in vivo and the severity of side effects. Our mathematical model captures other known features of the response to this immunotherapy. It also predicts that CD19 + cancer relapses could be the result of competition between leukaemic and CAR T cells, analogous to predator-prey dynamics. We discuss this in the light of the available evidence and the possibility of controlling relapses by early re-challenging of the leukaemia cells with stored CAR T cells.